3-Hydroxypropanoyl-CoA (cpd03375) in ModelSEED biochemistry

formula C24H36N7O18P3S, charge -4, mass 836.0; SMILES CC(C)(COP(=O)([O-])OP(=O)([O-])OC[C@H]1O[C@@H](n2cnc3c(N)ncnc32)[C@H](O)[C@@H]1OP(=O)([O-])[O-])[C@@H](O)C(=O)NCCC(=O)NCCSC(=O)CCO; InChIKey BERBFZCUSMQABM-IEXPHMLFSA-J

Synonyms: 3'-phosphonatoadenosine 5'-{3-[(3R)-3-hydroxy-4-{[3-({2-[(3-hydroxypropanoyl)sulfanyl]ethyl}amino)-3-oxopropyl]amino}-2,2-dimethyl-4-oxobutyl] diphosphate}; 3-Hydroxypropanoyl coenzymeA; 3-Hydroxypropionyl coenzyme A; 3-Hydroxypropionyl-CoA; 3-hydroxypropanoyl coenzymeA; 3-hydroxypropionyl-CoA; 3-hydroxypropionyl-coenzyme A; beta-Hydroxypropionyl-CoA

KEGG C05668; MetaCyc 3-HYDROXY-PROPIONYL-COA; ChEBI 58528; BiGG 3hpcoa

Formed in:
- NADPH + H+ + 3-Oxopropionyl-CoA <=> NADP + 3-Hydroxypropanoyl-CoA (rxn03368, EC 1.1.1.-)
- 3-Hydroxypropanoyl-CoA [inside] <=> 3-Hydroxypropanoyl-CoA [outside] (rxn33473)
- H2O + Acetyl-CoA + DMSP <=> Acetate + H+ + Methyl sulfide + 3-Hydroxypropanoyl-CoA (rxn58429)
Consumed in:
- 3-Hydroxypropanoyl-CoA <=> H2O + Acrylyl-CoA (rxn02181, EC 4.2.1.116, 4.2.1.17)
- ADP + Phosphate + 3-Hydroxypropanoyl-CoA <=> ATP + CoA + Hydracrylic acid (rxn02260, EC 3.1.2.4, 6.2.1.-)
- H2O + 3-Hydroxypropanoyl-CoA => CoA + H+ + Hydracrylic acid (rxn02261, EC 3.1.2.4)
- PPi + AMP + 3-Hydroxypropanoyl-CoA <=> ATP + CoA + Hydracrylic acid (rxn16146, EC 6.2.1.36)
- 3-Hydroxypropanoyl-CoA => CoA + Hydracrylic acid (rxn30871)